# BsdA - Bacillales

Organism: Bacillales
Source: RegPrecise 3
Regulator type: Transcription factor
Regulation mode: repressor (activator)
Genomes: Bacillus subtilis subsp. subtilis str. 168 (5 genes); Bacillus licheniformis DSM 13 (5 genes); Bacillus amyloliquefaciens FZB42 (5 genes)
Most common sites: ATACCTTTTAGGTAT, ATACCTAAAAGGTAT, ATACCTTTAGAGTAT, ATACTCTAAAGGTAT, ATACCTTTAAGGTAT, ATACCTTAAAGGTAT

Regulated gene orthologs, most conserved first:
- bsdB (4-hydroxybenzoate decarboxylase subunit B (EC 4.1.1.61)): 3 of 3 genomes (BSU03630, BLi00426, RBAM_003800)
- bsdC (4-hydroxybenzoate decarboxylase C (EC 4.1.1.61)): 3 of 3 genomes (BSU03640, BLi00427, RBAM_003810)
- bsdD1 (4-hydroxybenzoate decarboxylase D (EC 4.1.1.61)): 3 of 3 genomes (BSU03651, BLi00428, RBAM_003820)
- bsdD2 (4-hydroxybenzoate decarboxylase D (EC 4.1.1.61)): 3 of 3 genomes (BSU03652, BLi00429, RBAM_003830)
- bsdA (Transcriptional regulator of salicylic acid resistance, LysR family): 3 of 3 genomes (BSU03620, BLi00425, RBAM_003790)

Biological process: Salicylic acid resistance
Effector: Salicylate
Regulator family: LysR
